Organism: Thiomicrospira cyclica (strain DSM 14477 / JCM 11371 / ALM1) (Thioalkalimicrobium cyclicum)

Member: Probable peptidoglycan glycosyltransferase FtsW, gene ftsW (Thicy_1343), UniProt F6D9Q8, EC 2.4.99.28
  [GlcNAc-(1->4)-Mur2Ac(oyl-L-Ala-gamma-D-Glu-L-Lys-D-Ala-D-Ala)](n)-di-trans,octa-cis-undecaprenyl diphosphate + beta-D-GlcNAc-(1->4)-Mur2Ac(oyl-L-Ala-gamma-D-Glu-L-Lys-D-Ala-D-Ala)-di-trans,octa-cis-undecaprenyl diphosphate = [GlcNAc-(1->4)-Mur2Ac(oyl-L-Ala-gamma-D-Glu-L-Lys-D-Ala-D-Ala)](n+1)-di-trans,octa-cis-undecaprenyl diphosphate + di-trans,octa-cis-undecaprenyl diphosphate + H(+) [RHEA:23708]
  Location: Cell inner membrane; Multi-pass membrane protein
  Function: Peptidoglycan polymerase that is essential for cell division.
  Evidence for the pathway: by sequence model

Pathway: peptidoglycan biosynthesis (cell wall biogenesis) in Thiomicrospira cyclica (strain DSM 14477 / JCM 11371 / ALM1) (Thioalkalimicrobium cyclicum).
